PIK3R1 (Homo sapiens): relations recorded in NCI Pathway Interaction Database
The pairs below are inferred automatically from reactions and complexes. Any citations are for those, not for the pair itself.

PIK3R1 catalyses a step that follows the step catalysed by PIP5K1B [PMID 164238, 1372019, 1374684, 1381348, 1652056, 2174051 and 179 more].